RHEA:21744: 1-aminocyclopropane-1-carboxylate synthase

Enzyme classification: EC 4.4.1.14, 1-aminocyclopropane-1-carboxylate synthase
Equation: S-adenosyl-L-methionine = 1-aminocyclopropane-1-carboxylate + S-methyl-5'-thioadenosine + H(+)
Left side:
- S-adenosyl-L-methionine [S-adenosyl-L-methionine zwitterion]: CHEBI:59789; formula C15H23N6O5S, charge 1; SMILES C[S+](CC[C@H]([NH3+])C(=O)[O-])C[C@H]1O[C@@H](n2cnc3c(N)ncnc32)[C@H](O)[C@@H]1O
Right side:
- 1-aminocyclopropane-1-carboxylate [1-aminocyclopropanecarboxylic acid zwitterion]: CHEBI:58360; formula C4H7NO2, charge 0; SMILES [NH3+]C1(C(=O)[O-])CC1
- S-methyl-5'-thioadenosine [5'-S-methyl-5'-thioadenosine]: CHEBI:17509; formula C11H15N5O3S, charge 0; SMILES CSC[C@H]1O[C@@H](n2cnc3c(N)ncnc32)[C@H](O)[C@@H]1O
- H(+) [hydron]: CHEBI:15378; formula H, charge 1; SMILES [H+]
Reaction SMILES (left to right): C[S+](CC[C@H]([NH3+])C(=O)[O-])C[C@H]1O[C@@H](N2C=NC3=C2N=CN=C3N)[C@H](O)[C@@H]1O>>[NH3+]C1(C(=O)[O-])CC1.CSC[C@H]1O[C@@H](N2C=NC3=C2N=CN=C3N)[C@H](O)[C@@H]1O.[H+]
Status: approved, chemically balanced.
Gene Ontology function: GO:0016847 1-aminocyclopropane-1-carboxylate synthase activity
Cross-references: MetaCyc 4.4.1.14-RXN; KEGG R00179

Enzymes curated in Swiss-Prot (28 proteins, 12 organisms):
- Arabidopsis thaliana (Mouse-ear cress): ACS2, 1-aminocyclopropane-1-carboxylate synthase 2 (Q06402; experimental; PMID:12968022); ACS5, 1-aminocyclopropane-1-carboxylate synthase 5 (Q37001; experimental; PMID:12968022); ACS4, 1-aminocyclopropane-1-carboxylate synthase 4 (Q43309; experimental; PMID:12968022); ACS9, 1-aminocyclopropane-1-carboxylate synthase 9 (Q9M2Y8; experimental; PMID:12968022); ACS11, 1-aminocyclopropane-1-carboxylate synthase 11 (Q9S9U6; experimental; PMID:12968022); ACS6, 1-aminocyclopropane-1-carboxylate synthase 6 (Q9SAR0; experimental; PMID:12968022); ACS7, 1-aminocyclopropane-1-carboxylate synthase 7 (Q9STR4; experimental; PMID:12968022); ACS8, 1-aminocyclopropane-1-carboxylate synthase 8 (Q9T065; experimental; PMID:12968022)
- Malus domestica (Apple) (Pyrus malus): ACS-1, 1-aminocyclopropane-1-carboxylate synthase (P37821; experimental; PMID:11591146, PMID:7809054)
- Cucurbita maxima (Pumpkin) (Winter squash): ACS1, 1-aminocyclopropane-1-carboxylate synthase CMW33 (P23599); ACS2, 1-aminocyclopropane-1-carboxylate synthase CMA101 (Q00257)
- Cucurbita pepo (Vegetable marrow) (Summer squash): ACC1A, 1-aminocyclopropane-1-carboxylate synthase 1 (P23279); ACS2, 1-aminocyclopropane-1-carboxylate synthase 2 (Q00379)
- Dianthus caryophyllus (Carnation) (Clove pink): ACS2, 1-aminocyclopropane-1-carboxylate synthase (P27486)
- Glycine max (Soybean) (Glycine hispida): ACS1, 1-aminocyclopropane-1-carboxylate synthase (P31531)
- Nicotiana tabacum (Common tobacco): ACS1, 1-aminocyclopropane-1-carboxylate synthase (Q07262)
- Oryza sativa subsp. indica (Rice): ACC1, 1-aminocyclopropane-1-carboxylate synthase 1 (A2XLL2)
- Oryza sativa subsp. japonica (Rice): ACS5, 1-aminocyclopropane-1-carboxylate synthase 5 (A0A0P0UZP7; by similarity); ACS3, 1-aminocyclopropane-1-carboxylate synthase 3 (A0A0P0WIY3; by similarity); ACS1, 1-aminocyclopropane-1-carboxylate synthase 1 (Q10DK7; by similarity); ACS4, 1-aminocyclopropane-1-carboxylate synthase 4 (Q5W6F9; by similarity); ACS2, 1-aminocyclopropane-1-carboxylate synthase 2 (Q7XQ85; by similarity); ACS6, 1-aminocyclopropane-1-carboxylate synthase 6 (Q9SNN8; by similarity)
- Prunus mume (Japanese apricot) (Armeniaca mume): ACS1, 1-aminocyclopropane-1-carboxylate synthase 1 (Q9MB95)
- Solanum lycopersicum (Tomato) (Lycopersicon esculentum): ACS2, 1-aminocyclopropane-1-carboxylate synthase 2 (P18485); ACS4, 1-aminocyclopropane-1-carboxylate synthase 4 (P29535); ACS3, 1-aminocyclopropane-1-carboxylate synthase 3 (Q42881)
- Vigna radiata var. radiata (Mung bean) (Phaseolus aureus): ACS5, 1-aminocyclopropane-1-carboxylate synthase (Q01912)

Literature: PMID:507845, PMID:12422245
